MNXR148576: 2-carboxy-D-arabinitol-1-phosphate 1-phosphohydrolase

Reaction: 2-carboxy-D-arabinitol (MNXM735142) + phosphate (MNXM9) = 2-carboxy-D-arabinitol 1-phosphate (MNXM735961) + H2O (WATER)
Mass and charge balanced.
Compounds:
- 2-carboxy-D-arabinitol (MNXM735142; chebi:58008), C6H11O7, charge -1, SMILES O=C([O-])[C@@](O)(CO)[C@H](O)[C@H](O)CO
- phosphate (MNXM9; chebi:43474), HO4P, charge -2, SMILES [H]OP(=O)([O-])[O-]
- 2-carboxy-D-arabinitol 1-phosphate (MNXM735961; chebi:58185), C6H10O10P, charge -3, SMILES O=C([O-])[C@@](O)(COP(=O)([O-])[O-])[C@H](O)[C@H](O)CO
- H2O (WATER; mnx:WATER), H2O, charge 0, SMILES [H]O[H]
EC numbers: 3.1.3.63 (2-carboxy-D-arabinitol-1-phosphatase)

The same reaction in each source database:
- KEGG R04167 (2-carboxy-D-arabinitol-1-phosphate 1-phosphohydrolase): 2-Carboxy-D-arabinitol 1-phosphate + H2O <=> 2-Carboxy-D-arabinitol + Orthophosphate
- Rhea 17837: 2-carboxy-D-arabinitol 1-phosphate + H2O = 2-carboxy-D-arabinitol + phosphate
- ModelSEED rxn02909 (2-Carboxy-D-arabinitol-1-phosphate 1-phosphohydrolase; 2-carboxy-D-arabinitol 1-phosphate phosphohydrolase; 2-carboxy-D-arabinitol-1-phosphatase; 2-carboxy-D-arabinitol-1-phosphate 1-phosphohydrolase; 2-carboxyarabinitol 1-phosphatase; R04167): H2O + 2-Carboxy-D-arabinitol 1-phosphate = Phosphate + 2-Carboxy-D-arabinitol
